Pathway figure: Differential modulation of withanolide biosynthesis by different endophytes
Paper: Endophytes of Withania somnifera modulate in planta content and the site of withanolide biosynthesis. Shiv S. Pandey, et al. Sci Rep. 2018;8:5450. PMC5882813, F5

Caption: Differential modulation of withanolide biosynthesis by different endophytes. Endophytes isolated from Withania somnifera plants modulated the expression of most of the genes of withanolide biosynthetic pathway. Expression of HMGR in both leaves and roots was increased by all the selected endophytes. Most of the selected endophyte-inoculation upregulated the expression of SQS, SQE, CAS and SMT that could enhance the production of withanolide in leaves and root of W. somnifera plants. WPR17 and WPS23 could upregulate all the key genes of withanolide biosynthetic pathway in roots of W. somnifera plant. Expression of different genes was presented in square boxes. Green colour of boxes indicate upregulated expression (intensity of green colour shows the level of expression i.e. more green more expression and vice versa), yellow colour shows the level of expression in non-inoculated endophyte free control plants and orange colour shows downregulated expression. Enzyme abbreviations: HMGR, 3-hydroxy-3-methylglutaryl-coenzyme A reductase; DXS, 1-Deoxy-D-xylulose-5-phosphate synthase; DXR, 1-deoxy-D-xylulose-5-phosphate reductase; FPPS, farnesyl diphosphate synthase; SQS, squalene synthase; SQE, squalene epoxidase; CAS, cycloartenol synthase; CPRs (1,2), cytochrome P450 reductase; SMT, sterol methyl transferase; ODM, obtusifoliol-14 –demethylase.
